Organism: Homo sapiens

Regulation collected from pathway and interaction resources:
1. TP53 (Cellular tumor antigen p53) induces transcription of [this gene product] [TransmiR; PMID 19074875, 19074876]
2. CDX1 (Homeobox protein CDX-1) induces transcription of [this gene product] [TransmiR; PMID 25775580]
3. TGFB1 (Transforming growth factor beta-1 proprotein) induces transcription of [this gene product] [TransmiR; PMID 20705240]

Target: hsa-miR-215-3p
Identifier: MIMAT0026476